TAC4 (Homo sapiens): relations recorded in Comparative Toxicogenomics Database

TAC4 is affected by 3,3',5,5'-tetrabromobisphenol A [PMID 33476716]; Arsenic [PMID 25304211]; Lactic Acid [PMID 30851411]; benzo[a]pyrene [PMID 27901495]; butanal [PMID 26079696]; cadmium dichloride [PMID 21457566]; lead(0) [PMID 19921347]; paracetamol [PMID 26690555]; quercetin [PMID 21632981]; sodium arsenite [PMID 29301061]; valproic acid [PMID 29154799].